EC 1.1.1.145: 3beta-hydroxy-DELTA5-steroid dehydrogenase (BRENDA) (part 2 of 9)
Reaction: a 3beta-hydroxy-DELTA5-steroid + NAD+ = a 3-oxo-DELTA5-steroid + NADH + H+

Reaction and mechanism:
- a 3beta-hydroxy-DELTA5-steroid + NAD+ = a 3-oxo-DELTA5-steroid + NADH + H+ (catalytic residues are Lys159 and Tyr154, structure/function analysis of isozyme 1); Homo sapiens [Thomas 2002b]
- a 3beta-hydroxy-DELTA5-steroid + NAD+ = a 3-oxo-DELTA5-steroid + NADH + H+ (catalytic residues are Lys159 and Tyr154, structure/function analysis of isozyme 2); Homo sapiens [Thomas 2002b]
- a 3beta-hydroxy-DELTA5-steroid + NAD+ = a 3-oxo-DELTA5-steroid + NADH + H+ (enzyme forms a ternary complex with NAD+ binding before sterol binding); Mycobacterium tuberculosis [Yang 2007]
- a 3beta-hydroxy-DELTA5-steroid + NAD+ = a 3-oxo-DELTA5-steroid + NADH + H+ (structure-function relationship); Homo sapiens [Ohno 2004]
- a 3beta-hydroxy-DELTA5-steroid + NAD+ = a 3-oxo-DELTA5-steroid + NADH + H+ (substrate binding and active site residues, overview); Homo sapiens [Pletnev 2006]

Natural substrates and products:
- enzyme regulation by steroids, overview; Rattus norvegicus [Coirini 2003b]
- relationship between the expression of hepatic but not testicular enzyme with androstenone deposition in pig adipose tissue, overview; Sus scrofa [Nicolau-Solano 2006]
- the enzyme is essential for biosynthesis of all classes of steroid hormones catalyzing the first step of the multienzyme pathway conversion of circulating dehydroepiandrosterone and pregnenolone to active steroid hormones; Homo sapiens [Pletnev 2006]
- the enzyme is essential for biosynthesis of all classes of steroid hormones, pathway overview; Homo sapiens [Thomas 2002b]
- the enzyme is involved in steroid production and/or metabolism; Homo sapiens [Nakamura 2005]
- the enzyme is regulated on expression not on catalytic activity level; Canis lupus familiaris [Kowalewski 2006]
- using fluorescence resonance energy transfer, it is shown that 3betaHSD2 interacts strongly with a mixture of dipalmitoylphosphatidylglycerol and dipalmitoylphosphatidylcholine; Homo sapiens [Rajapaksha 2011]
- 17alpha-hydroxypregnenolone + NAD+ -> 17alpha-hydroxy-pregn-5-en-3,20-dione + NADH; Homo sapiens [Thomas 2002b, Louw-du Toit 2016]
- 5-pregnen-3beta-ol-2-one + NAD+ -> progesterone + NADH; Homo sapiens [Lacey 2005]
- 5-pregnen-3beta-ol-2-one + NAD+ -> progesterone + NADH (trivial name pregnenolone); Rattus norvegicus [Qujeq 2002]
- androstenone + NAD+ -> 5alpha-androst-16-en-3beta-ol + NADH + H+; Sus scrofa [Chen 2015]
- androstenone + NADH -> beta-androstenol + NAD+; Sus scrofa [Nicolau-Solano 2006]
- dehydroepiandrosterone + NAD+ -> ? (isozyme type 1); Homo sapiens [Thomas 2002b]
- dehydroepiandrosterone + NAD+ -> androst-5-en-3,17-dione + NADH + H+; Pseudomonas sp., Pseudomonas sp. TB, Homo sapiens, Bos taurus, Rattus norvegicus, Comamonas testosteroni, Rhinella arenarum, Mus musculus, Sus scrofa, Cricetinae [Shikita 1979, Thomas 1992, Cheatum 1966, Spona 1983, Pozzi 2000, Clarke 1993, Suzuki 2000, Cherradi 1994, Hebert 1992, Nakajin 1994, Lorence 1991, Rogerson 1995, Nash 1994, Thomas 2002a, Thomas 2002b, Thomas 2004a, Ohno 2004, Thomas 2004b, Thomas 2015, Konosu-Fukaya 2015, Louw-du Toit 2016, Ando 2016]
- dehydroepiandrosterone + NADH + H+ -> androsterone + NAD+; Rattus norvegicus [McVey 2003]
- DELTA5-3beta-hydroxysteroid + NAD+ -> DELTA4-3-oxosteroid + NADH + H+ (the enzyme is essential for biosynthesis of all classes of steroid hormones); Rana grylio iridovirus, Rana grylio iridovirus 9506 [Sun 2006]
- DELTA5-3beta-hydroxysteroid + NAD+ -> DELTA4-3-oxosteroid + NADH + H+ (the enzyme is essential for biosynthesis of all classes of steroid hormones, molecular mechanisms of enzyme regulation involving the Nur77 family of immediate-early orphan nuclear receptors, e.g. Nur77 targets the promoter of gene HSD3B2 in testicular Leygig cells, overview); Homo sapiens [Martin 2005]
- DELTA5-androstenediol + NAD+ -> testosterone + NADH + H+; Homo sapiens [Ando 2016]
- epiandrosterone + NAD+ <=> 5alpha-androstan-3,17-dione + NADH + H+; Homo sapiens [Ando 2016]
- pregnenolone + NAD(P)+ -> pregn-5-en-3,20-dione + NAD(P)H + H+; Ovis aries, Macaca mulatta, Bos taurus, Pseudomonas sp., Pseudomonas sp. TB, Homo sapiens, Gallus gallus, Rattus norvegicus, Comamonas testosteroni, Streptomyces griseocarneus, Rhinella arenarum, Mus musculus, Cricetinae, Sus scrofa, Oncorhynchus mykiss [Ford 1974, Simard 1991, Hiwatashi 1985, Shikita 1979, Thomas 1992, Rabe 1982, Armstrong 1982, Vincent 1978, Cheatum 1966, Koritz 1964, Ishii-Ohba 1987, Ishii-Ohba 1986, Spona 1983, Kerenyi 1975, Pozzi 2000, Clarke 1993, Abbaszade 1997, Huang 2000, Thomas 2001, Thomas 1999, Riley 1992, Suzuki 2000, Wong 1999, Cherradi 1994, Furster 1996]
- pregnenolone + NAD(P)+ -> pregn-5-en-3,20-dione + NAD(P)H + H+; further papers [Hebert 1992, Labrie 1992, Lorence 1991, Sakai 1994, Perry 1991, Rogerson 1995, Nash 1994]
- pregnenolone + NAD(P)+ => pregn-5-en-3,20-dione + NAD(P)H + H+; Digitalis lanata, Digitalis lanata L. [Finsterbusch 1999]
- pregnenolone + NAD+ -> pregn-5-en-3,20-dione + NADH + H+; Homo sapiens, Rattus norvegicus, Sus scrofa [Thomas 2002b, Coirini 2003a, Coirini 2003b, Thomas 2015, Konosu-Fukaya 2015, Chen 2015, Louw-du Toit 2016]
- pregnenolone + NAD+ -> progesterone + NADH + H+; Rattus norvegicus [Coirini 2003b]
- pregnenolone + NAD+ -> progesterone + NADH + H+ (isozyme type 2); Homo sapiens [Thomas 2002b]

Substrates and products:
- bifunctional enzyme that also catalyzes the reaction of the DELTA-5-3-ketosteroid isomerase, EC 5.3.3.1; Homo sapiens, Sus scrofa [Thomas 2002b, Thomas 2005, Nicolau-Solano 2006]
- enzyme catalyzes at least two reactions in the cardenolide pathway, i.e. dehydrogenation of pregnenolone to isoprogesterone and the reduction of 5beta-pregnane-3,20-dione to 5beta-pregnan-3beta-ol-20-one. Recombinant enzyme displays 3alpha-, 3beta- and 17beta-dehydrogenase as well as 3/17-keto reductase activities; Digitalis lanata, Digitalis lanata EHRH [Ernst 2010]
- enzyme diplays lipid-mediated unfolding. As isoform 3betaHSD2 lacks a receptor, opening the conformation may activate the protein by forming a cavity forms between the alpha-helix and beta-sheet; Homo sapiens [Rajapaksha 2011]
- enzyme exhibits high stereo-selectivity yielding 3-beta-hydroxysteroids from 3-ketosteroids; Homo sapiens [Matsunaga 2008]
- metabolic conversion assays indicate peak 3betaHSD2 activity at pH 4.5 with 2fold more progesterone synthesized at pH 4.5 than at pH 3.5 and 7.4. Increasing the 3betaSD2 concentration from 1 to 40 microg results in a 7fold increase in progesterone at pH 4.5, but no change at pH 7.4; Homo sapiens [Prasad 2012]
- no reaction with OH in 17alpha, 17beta, 20alpha, 20beta position; Rattus norvegicus [Koritz 1964]
- no reaction with OH in 3alpha, 17beta, 11beta, 21 position; Bos taurus [Cheatum 1966]
- no substrate: cholesterol; Digitalis lanata [Herl 2007]
- specific for 3beta-OH group in steroids with trans configuration of A/B rings and DELTA5-double bond; Streptomyces griseocarneus [Kerenyi 1975]
- trifunctional enzyme that also catalyzes the reaction of the DELTA-5-3-ketosteroid isomerase, EC 5.3.3.1, and of the 17beta-hydroxysteroid dehydrogenase type II, EC 1.1.1.51; Cavia porcellus [Durocher 2005]
- (S)-1-indanol + NADP+ <=> ? + NADPH; Homo sapiens [Matsunaga 2008]
- (S)-1-tetralol + NADP+ <=> ? + NADPH; Homo sapiens [Matsunaga 2008]
- (S)-phenyl-1-butanol + NADP+ <=> ? + NADPH; Homo sapiens [Matsunaga 2008]
- 1,4-naphthoquinone + NADPH + H+ <=> ? + NADP+; Homo sapiens [Matsunaga 2008]
- 1-phenylisatin + NADPH <=> ? + NADP+; Homo sapiens [Matsunaga 2008]
- 11beta,17alpha,21-trihydroxy-4-pregnen-3,20-dione + NADPH -> 3beta,11beta,17alpha,21-tetrahydroxy-4-pregnen-20-one + NADP+; Sus scrofa [Nakajin 1994]
- 11beta,17alpha,21-trihydroxy-5alpha-pregnane-3,20-dione + NADPH -> 3beta,11beta,17alpha,21-tetrahydroxy-5alpha-pregnan-20-one + NADP+; Sus scrofa [Nakajin 1994]
- 11beta,17alpha,21-trihydroxy-5beta-pregnane-3,20-dione + NADPH -> 3beta,11beta,17alpha,21-tetrahydroxy-5beta-pregnan-20-one + NADP+; Sus scrofa [Nakajin 1994]
- 13,14-dihydro-15-keto-prostaglandin F2 + NADPH -> ?; Sus scrofa [Nakajin 1994]
- 13,14-dihydro-15-keto-prostaglandin F2alpha + NADPH -> ?; Sus scrofa [Nakajin 1994]
- 16alpha-hydroxy-dehydroepiandrosterone + NAD+ -> ?; Homo sapiens [Thomas 2010]
- 16alpha-hydroxy-dehydroepiandrosterone + NAD+ -> ? + NADH; Homo sapiens [Thomas 2010]
- 16beta-hydroxy-dehydroepiandrosterone + NAD+ -> ?; Homo sapiens [Thomas 2010]
- 16beta-hydroxy-dehydroepiandrosterone + NAD+ -> ? + NADH; Homo sapiens [Thomas 2010]
- 17-hydroxyprogesterone + NADPH -> 3beta,17-dihydroxy-4-pregnen-20-one + NADP+; Sus scrofa [Nakajin 1994]
- 17beta-hydroxy-5alpha-androstane-3-one + NADPH -> 3beta,17beta-dihydroxy-5alpha-androstane + NADP+; Sus scrofa [Nakajin 1994]
- 17beta-hydroxy-5beta-androstane-3-one + NADPH -> 3beta,17beta-dihydroxy-5beta-androstane + NADP+; Sus scrofa [Nakajin 1994]
- 2,3-heptanedione + NADPH <=> ? + NADP+; Homo sapiens [Matsunaga 2008]
- 2,3-hexanedione + NADPH <=> ? + NADP+; Homo sapiens [Matsunaga 2008]
- 2,3-pentanedione + NADPH + H+ <=> ? + NADP+; Homo sapiens [Matsunaga 2008]
- 3beta,17alpha-dihydroxy-5-pregnen-20-one + NAD(P)+ -> 17alpha-hydroxypregn-5-ene-3,20-dione + NAD(P)H; Ovis aries, Bos taurus, Pseudomonas sp., Pseudomonas sp. TB, Homo sapiens, Gallus gallus, Rattus norvegicus, Comamonas testosteroni, Streptomyces griseocarneus, Rhinella arenarum, Mus musculus, Cricetinae, Sus scrofa, Oncorhynchus mykiss [Ford 1974, Hiwatashi 1985, Shikita 1979, Thomas 1992, Rabe 1982, Armstrong 1982, Vincent 1978, Cheatum 1966, Koritz 1964, Ishii-Ohba 1987, Ishii-Ohba 1986, Spona 1983, Kerenyi 1975, Pozzi 2000, Clarke 1993, Abbaszade 1997, Huang 2000, Thomas 2001, Thomas 1999, Riley 1992, Suzuki 2000, Wong 1999, Cherradi 1994, Furster 1996, Hebert 1992]
- 3beta,17alpha-dihydroxy-5-pregnen-20-one + NAD(P)+ -> 17alpha-hydroxypregn-5-ene-3,20-dione + NAD(P)H; further papers [Labrie 1992, Sakai 1994]
- 3beta,7alpha-dihydroxy-5-cholestenoic acid + NAD+ -> 7alpha-hydroxy-3-oxo-5-cholestenoic acid + NADH; Sus scrofa [Furster 1996]
- 3beta-hydroxy-5-androsten-17-one + NAD+ -> androstendione + NADH + H+; Taenia crassiceps, Taenia solium, Taenia crassiceps WFU [Fernandez Presas 2008]
- 3beta-hydroxyandrostan-17-one + NAD+ -> androstan-3,17-dione + NADH; Bos taurus [Cheatum 1966]
- 4,4'-dimethylbenzil + NADPH <=> ? + NADP+; Homo sapiens [Matsunaga 2008]
- 4-androsten-17beta-ol-3-one + NADH + H+ <=> 4-androsten-3beta,17beta-diol + NAD+; Digitalis lanata [Herl 2007]
- 4-androsten-3beta,17beta-diol + NAD+ -> 4-androsten-17beta-ol-3-one + NADH; Bos taurus [Cheatum 1966]
- 4-benzoylpyridine + NADPH <=> ? + NADP+; Homo sapiens [Matsunaga 2008]
- 4-benzylpyridine + NADPH -> ?; Sus scrofa [Nakajin 1994]
- 4-carboxybenzaldehyde + NADP+ + H2O -> 4-carboxybenzoic acid + NADPH + H+; Sus scrofa [Nakajin 1994]
- 4-hexanoylpyridine + NADPH <=> ? + NADP+; Homo sapiens [Matsunaga 2008]
- 4-nitroacetophenone + NADPH -> 1-(4-nitrophenyl)ethanol + NADP+; Sus scrofa [Nakajin 1994]
- 4-nitrobenzaldehyde + NADPH -> 4-nitrobenzyl alcohol + NADP+; Sus scrofa [Nakajin 1994]
- 4-nitrobenzaldehyde + NADPH <=> ? + NADP+; Homo sapiens [Matsunaga 2008]
- 5,16-androstadien-3beta-ol + NAD+ -> 5,16-androstadien-3-one + NADH; Sus scrofa [Hebert 1992]
- 5-androsten-3beta-ol-17-one + NAD+ <=> 5-androsten-3,17-dione + NADH; Digitalis lanata [Herl 2007]
- 5alpha-androstan-3beta-ol-17-one + NADP+ -> 5alpha-androstan-3,17-dione + NADPH; Homo sapiens [Nash 1994]
- 5alpha-androstan-3beta-ol-17-one + NADP+ <=> 5alpha-androstan-3,17-dione + NADPH; Homo sapiens [Matsunaga 2008]
- 5alpha-androstane-3,17-dione + NADPH -> 3beta-hydroxy-5alpha-androstane-17-one + NADP+; Sus scrofa [Nakajin 1994]
- 5alpha-androstane-3,17-dione + NADPH <=> 5alpha-androstane-3beta-ol-17-one + NADP+; Homo sapiens [Matsunaga 2008]
- 5alpha-androstane-3beta,17beta-diol + NADP+ <=> 5alpha-androstane-17beta-ol-3-one + NADPH; Homo sapiens [Matsunaga 2008]
- 5alpha-androstanediol + NAD+ <=> 5alpha-dihydrotestosterone + NADH; Mus musculus [Clarke 1993]
- 5alpha-dihydrotestosterone + NADPH -> 5alpha-androstane-3beta,17beta-diol + NADP+; Sus scrofa [Nakajin 1994]
- 5alpha-dihydrotestosterone + NADPH <=> ? + NADP+; Homo sapiens [Matsunaga 2008]
- 5alpha-pregnan-3beta-ol-20-one + NAD+ -> 5alpha-pregnan-3,20-dione + NADH; Bos taurus [Wong 1999]
- 5alpha-pregnane-3,20-dione + NAD(P)H -> 5alpha-pregnane-3beta-ol-20-one + NAD(P)+; Sus scrofa [Nakajin 1994]
- 5alpha-pregnane-3,20-dione + NAD(P)H <=> 5alpha-pregnane-3beta-ol-20-one + NAD(P)+; Digitalis lanata, Digitalis lanata L. [Finsterbusch 1999]
- 5alpha-pregnane-3,20-dione + NADH <=> 5alpha-pregnane-3beta-ol-20-one + NAD+; Digitalis lanata [Herl 2007]
- 5alpha-pregnane-3beta-ol-20-one + NAD+ <=> 5alpha-pregnane-3,20-dione + NADH; Digitalis lanata [Herl 2007]
- 5alpha-pregnane-3beta-ol-20-one + NADP+ <=> 5alpha-pregnane-3,20-dione + NADPH; Homo sapiens [Matsunaga 2008]
- 5beta-androstan-17beta-ol-3-one + NADPH <=> 5beta-androstane-3beta,17beta-diol + NADP+; Homo sapiens [Matsunaga 2008]
- 5beta-androstan-3beta-ol-17-one + NADP+ <=> 5beta-androstane-3,17-dione + NADPH; Homo sapiens [Matsunaga 2008]
- 5beta-androstane-3,17-dione + NADPH -> 3beta-hydroxy-5beta-androstane-17-one + NADP+; Sus scrofa [Nakajin 1994]
- 5beta-androstane-3,17-dione + NADPH <=> 5beta-androstan-3beta-ol-17-one + NADP+; Homo sapiens [Matsunaga 2008]
- 5beta-androstane-3beta,17beta-diol + NADP+ <=> 5beta-androstan-17beta-ol-3-one + NADPH; Homo sapiens [Matsunaga 2008]
- 5beta-pregnan-20alpha-ol-3-one + NADPH + H+ <=> 5beta-pregnan-3beta,20alpha-diol + NADP+; Homo sapiens [Matsunaga 2008]
- 5beta-pregnan-3beta-ol-20-one + NADP+ <=> 5beta-pregnan-3,20-dione + NADPH; Homo sapiens [Matsunaga 2008]
- 5beta-pregnane-3,20-dione + NAD(P)H + H+ -> 5beta-pregnane-3beta-ol-20-one + NAD(P)+; Sus scrofa [Nakajin 1994]
- 5beta-pregnane-3,20-dione + NAD(P)H + H+ <=> 5beta-pregnane-3beta-ol-20-one + NAD(P)+; Digitalis lanata, Digitalis lanata L. [Finsterbusch 1999]
- 5beta-pregnane-3,20-dione + NADH + H+ <=> 5beta-pregnane-3beta-ol-20-one + 5beta-pregnane-3alpha-ol-20-one + NAD+; Digitalis lanata [Herl 2007]
- 5beta-pregnane-3,20-dione + NADPH + H+ <=> 5beta-pregnan-3beta-ol-20-one + NADP+; Homo sapiens [Matsunaga 2008]
- 5beta-pregnane-3beta,20alpha-diol + NADP+ <=> 5beta-pregnane-20alpha-ol-3-one + NADPH + H+; Homo sapiens [Matsunaga 2008]
- 5beta-pregnane-3beta-ol-20-one + NAD+ <=> 5beta-pregnane-3,20-dione + NADH + H+; Digitalis lanata [Herl 2007]
- 6-tert-butyl-2,3-epoxy-5-cyclohexene-1,4-dione + NADPH <=> ? + NADP+ (major product has S-configuration); Homo sapiens [Matsunaga 2008]
- 7alpha,25-dihydroxycholesterol + NAD+ -> 7alpha,25-dihydroxy-4-cholesten-3-one + NADH; Sus scrofa [Furster 1996]
- 7alpha,27-dihydroxycholesterol + NAD+ -> 7alpha,27-dihydroxy-4-cholesten-3-one + NADH; Sus scrofa [Furster 1996]
- 7alpha-hydroxycholesterol + NAD+ -> 7alpha-hydroxy-4-cholesten-3-one + NADH; Sus scrofa [Furster 1996]
- 9,10-phenanthrenequinone + NADPH -> ?; Sus scrofa [Nakajin 1994]
- 9,10-phenanthrenequinone + NADPH -> ? + NADP+; Sus scrofa [Nakajin 1994]
- 9,10-phenanthrenequinone + NADPH <=> ? + NADP+; Homo sapiens [Matsunaga 2008]
- all-trans-retinal + NADPH <=> ? + NADP+; Homo sapiens [Matsunaga 2008]
- all-trans-retinol + NADP+ <=> ? + NADPH; Homo sapiens [Matsunaga 2008]
- allopregnanolone + NAD+ <=> ?; Bos taurus [Wong 1999]
- androst-5-en-3,17-dione + NADH <=> dehydroepiandrosterone + NAD+; Homo sapiens [Thomas 2010]
- androst-5-ene-3beta-ol-17-one + NAD+ => androst-5-ene-3,17-dione + NADH; Digitalis lanata, Digitalis lanata L. [Finsterbusch 1999]
- androstanediol + NAD+ <=> dihydrotestosterone + NADH + H+; Mus musculus [Clarke 1993]
- androstendiol + NAD+ -> testosterone + NADH + H+; Taenia crassiceps, Taenia solium, Taenia crassiceps WFU [Fernandez Presas 2008]
- androstenediol + NAD+ <=> testosterone + NADH + H+; Bos taurus [Wong 1999]
- androstenedione + NADPH + H+ -> 3beta-hydroxy-5-androsten-17-one + NADP+; Sus scrofa [Nakajin 1994]
- benzil + NADPH <=> (R)-benzoin + NADP+ (enantiomeric purity of 97% enantiomeric excess); Homo sapiens [Matsunaga 2008]
- camphorquinone + NADPH + H+ -> camphorquinol + NADP+; Sus scrofa [Nakajin 1994]
- caprinaldehyde + NADPH -> ?; Sus scrofa [Nakajin 1994]
- cholesterol + NAD+ -> cholest-5-en-3-one + NADH; Mycobacterium tuberculosis [Yang 2007]
- cyclohexanone + NADPH -> cyclohexanol + NADP+; Sus scrofa [Nakajin 1994]
- D-galactose + NADPH -> ?; Sus scrofa [Nakajin 1994]
- D-glucose + NADPH -> ?; Sus scrofa [Nakajin 1994]
- D-glucuronic acid + NADPH -> ?; Sus scrofa [Nakajin 1994]
- D-glyceraldehyde + NADPH -> ?; Sus scrofa [Nakajin 1994]
- D-xylose + NADPH -> ?; Sus scrofa [Nakajin 1994]
- dehydroepiandrosterone + NAD+ -> 5-androstene-3,17-dione + NADH + H+; Homo sapiens [Pham 2017]
- dehydroepiandrosterone + NAD+ -> ?; Homo sapiens, Cavia porcellus [Thomas 2002b, Durocher 2005]
- dehydroepiandrosterone + NAD+ -> androst-5-en-3,17-dione + NADH + H+; Mus musculus, Bos taurus, Mycobacterium tuberculosis, Homo sapiens, Mycobacterium tuberculosis H37Rv, Heteropneustes fossilis [Clarke 1993, Abbaszade 1997, Wong 1999, Yang 2007, Thomas 2007, Thomas 2008, Thomas 2009, Thomas 2011a, Thomas 2010, Thomas 2011b, Mishra 2017, Zhang 2019]
- dehydroepiandrosterone + NAD+ -> androstenedione + NADH + H+; Homo sapiens [Pham 2017, Zhu 2019]
- dehydroepiandrosterone + NAD+ -> androstenedione + NADH + H+ (when the coenzyme is NADP+ the yield decreases significantly); Bufo gargarizans [Xu 2018]
- dehydroepiandrosterone + NAD+ <=> ?; Pseudomonas sp., Pseudomonas sp. TB, Rattus norvegicus, Homo sapiens [Shikita 1979, McVey 2003, Thomas 2005]
- dehydroepiandrosterone + NAD+ <=> androst-5-en-3,17-dione + NADH + H+; Homo sapiens [Thomas 2010]
- dehydroepiandrosterone + NADPH -> 3beta-hydroxy-5-androsten-17-one + NADP+; Sus scrofa [Nakajin 1994]
- dehydrolithocholic acid + NADPH <=> isolithocholic acid + NADP+; Homo sapiens [Matsunaga 2008]
- dehydrotomatidine + NADH + H+ -> tomatid-4-en-3-one + NAD+; Solanum lycopersicum [Lee 2019]

References:
[Ford 1974] Ford, H.C.; Engel, L.L. Purification and properties of the DELTA5-3-beta-hydroxysteroid dehydrogenase-isomerase system of sheep adrenal cortical microsomes (1974), J. Biol. Chem., 249, 1363-1368.
[Simard 1991] Simard, J.; Melner, M.H.; Breton, N.; Low, K.G.; Zhao, H.F.; Periman, L.M.; Labrie, F. Characterization of macaque 3beta-hydroxy-5-ene steroid dehydrogenase/DELTA5-DELTA4-isomerase: structure and expression in steroidogenic and peripheral tissues in primate (1991), Mol. Cell. Endocrinol., 75, 101-110.
[Hiwatashi 1985] Hiwatashi, A.; Hamamoto, I.; Ichikawa, Y. Purification and kinetic properties of 3beta-hydroxysteroid dehydrogenase from bovine adrenocortical microsomes (1985), J. Biochem., 98, 1519-1526.
[Shikita 1979] Shikita, M.; Talalay, P. Preparation of highly purified 3alpha- and 3beta-hydroxysteroid dehydrogenases from Pseudomonas sp (1979), Anal. Biochem., 95, 286-292.
[Thomas 1992] Thomas, J.L.; Strickler, R.C.; Myers, R.P.; Covey, D.F Affinity labeling of human placental 3beta-hydroxy-DELTA5-steroid dehydrogenase and steroid delta-isomerase: evidence for bifunctional catalysis by a different conformation of the same protein for each enzyme activity (1992), Biochemistry, 31, 5522-5527.
[Rabe 1982] Rabe, T.; Brandstetter, K.; Kellermann, J.; Runnebaum, B. Partial characterization of placental 3beta-hydroxysteroid dehydrogenase (EC 1.1.1.145), delta 4-5isomerase (EC 5.3.3.1) in human term placental mitochondria (1982), J. Steroid Biochem., 17, 427-433.
[Armstrong 1982] Armstrong, D.G. Properties of 5-ene-3beta-hydroxysteroid dehydrogenase in granulosa tissue from the domestic fowl (Gallus domesticus) (1982), J. Steroid Biochem., 17, 225-230.
[Vincent 1978] Vincent, M.; Gallay, J.; de Paillerets, C.; Alfsen, A.; Biellmann, J.F. Role of thiol group(s) in the enzymatic activity of the membrane-bound delta5-3beta-hydroxysteroid dehydrogenase from bovine adrenal cortex microsomes (1978), Biochim. Biophys. Acta, 525, 1-8.
[Cheatum 1966] Cheatum, S.G.; Warren, J.C. Purification and properties of 3-beta-hydroxysteroid dehydrogenase and delta-5-3-ketosteroid isomerase from bovine corpora lutea (1966), Biochim. Biophys. Acta, 122, 1-13.
[Koritz 1964] Koritz, S.B. The conversion of pregnenolone to progesterone by small particles from rat adrenal (1964), Biochemistry, 3, 1098-1102.
[Ishii-Ohba 1987] Ishii-Ohba, H.; Inano, H.; Bunichi, T. Testicular and adrenal 3beta-hydroxy-5-ene-steroid dehydrogenase and 5-ene-4-ene isomerase (1987), J. Steroid Biochem., 27, 775-779.
[Ishii-Ohba 1986] Ishii-Ohba, H.; Inano, H.; Tamaoki, B. Purification and properties of testicular 3beta-hydroxy-5-ene-steroid dehydrogenase and 5-ene-4-ene isomerase (1986), J. Steroid Biochem., 25, 555-560.
[Spona 1983] Spona, J. Differences in inhibition by various steroids of rat testis and Pseudomonas testosteroni DELTA5-3beta-hydroxysteroid dehydrogenase (1983), Endocrinol. Exp., 17, 107-118.
[Kerenyi 1975] Kerenyi, G.; Szentirmai, A.; Natonek, M. Properties of delta5-3beta-hydroxysteroid oxidoreductase isolated from Streptomyces griseocarneus (1975), Acta Microbiol. Acad. Sci. Hung., 22, 487-496.
[Pozzi 2000] Pozzi, A.G.; Canosa, L.F.; Calvo, J.C.; Ceballos, N.R. Kinetic properties of microsomal 3beta hydroxysteroid dehydrogenase-isomerase from the testis of Bufo arenarum H (2000), J. Steroid Biochem. Mol. Biol., 73, 257-264.
[Clarke 1993] Clarke, T.R.; Bain, P.A.; Sha, L.; Payne, A.H. Enzyme characteristics of two distinct forms of mouse 3beta-hydroxysteroid dehydrogenase/DELTA5-DELTA4-isomerase complementary deoxyribonucleic acids expressed in COS-1 cells (1993), Endocrinology, 132, 1971-1976.
[Abbaszade 1997] Abbaszade, I.G.; Arensburg, J.; Park, C.H.; Kasa-Vubu, J.Z.; Orly, J.; Payne, A.H. Isolation of a new mouse 3beta-hydroxysteroid dehydrogenase isoform, 3beta-HSD VI, expressed during early pregnancy (1997), Endocrinology, 138, 1392-1399.
[Huang 2000] Huang, Y.W.; Lu, M.L.; Qi, H.; Lin, S.X. Membrane-bound human 3beta-hydroxysteroid dehydrogenase: overexpression with his-tag using a baculvirus system and single-step purification (2000), Protein Expr. Purif., 18, 169-174.
[Thomas 2001] Thomas, J.L.; Mason, J.I.; Blanco, G.; Veisaga, M.L. The engineered, cytosolic form of human type I 3beta-hydroxysteroid dehydrogenase/isomerase: purification, characterization and crystallization (2001), J. Mol. Endocrinol., 27, 77-83.
[Thomas 1999] Thomas, J.L.; Evans, B.W.; Blanco, G.; Mason, J.I.; Strickler, R.C. Creation of a fully active, cytosolic form of human type I 3beta-hydroxysteroid dehydrogenase/isomerase by the deletion of a membrane-spanning domain (1999), J. Mol. Endocrinol., 23, 231-239.
[Riley 1992] Riley, S.C.; Dupont, E.; Walton, J.C.; Luu-The, V.; Labrie, F.; Pelletier, G.; Challis, J.R. Immunohistochemical localization of 3beta-hydroxy-5-ene-steroid dehydrogenase/DELTA5-DELTA4 isomerase in human placenta and fetal membranes throughout gestation (1992), J. Clin. Endocrinol., 75, 956-961.
[Suzuki 2000] Suzuki, T.; Sasana, H.; Andersson, S.; Mason, J.I. 3beta-Hydroxysteroid dehydrogenase/DELTA5---4-isomerase activity associated with the human 17beta-hydroxysteroid dehydrogenase type 2 isoform (2000), J. Clin. Endocrinol., 85, 3669-3672.
[Wong 1999] Wong, C.K.; Keung, W.M. Bovine adrenal 3beta-hydroxysteroid dehydrogenase (E.C. 1.1.1.145)/5-ene-4-ene isomerase (E.C. 5.3.3.1): characterization and its inhibition by isoflavones (1999), J. Steroid Biochem. Mol. Biol., 71, 191-202.
[Cherradi 1994] Cherradi, N.; Defaye, G.; Chambaz, E.M. Characterization of the 3beta-hydroxysteroid dehydrogenase activity associated with bovine adrenocortical mitochondria (1994), Endocrinology, 134, 1358-1364.
[Furster 1996] Furster, C.; Zhang, J.; Toll, A. Purification of a 3beta-hydroxy-D5-C27-steroid dehydrogenase from pig liver microsomes active in major and alternative pathways of bile acid biosynthesis (1996), J. Biol. Chem., 271, 20903-20907.
[Hebert 1992] Hebert, P.; Cooke, G.M. Kinetic evidence for separate 3beta-hydroxysteroid dehydrogenase-isomerases in androgen and 16-androstene biosynthetic pathways in the pig testis (1992), J. Steroid Biochem. Mol. Biol., 42, 901-910.
[Nakajin 1994] Nakajin, S.; Ishii, A.; Shinoda, M. Purification and characterization of 5alpha-dihydrotestosterone 3beta-hydroxysteroid dehydrogenase from mature pig testicular cytosol (1994), Biol. Pharm. Bull., 17, 1155-1160.
[Labrie 1992] Labrie, F.; Simard, J.; Luu-The, V.; Pelletier, G.; Belanger, A.; Lachance, Y.; Zhao, H.F.; Labrie, C.; Breton, N.; de Launoit, Y.; et al. Structure and tissue-specific expression of 3beta-hydroxysteroid dehydrogenase/5-ene-4-ene isomerase genes in human and rat classical and peripheral steroidogenic tissues (1992), J. Steroid Biochem. Mol. Biol., 41, 421-435.
[Lorence 1991] Lorence, M.C.; Naville, D.; Graham-Lorence, S.E.; Mack, S.O.; Murry, B.A.; Trant, J.M.; Mason, J.I. 3beta-Hydroxysteroid dehydrogenase/DELTA 5-4-isomerase expression in rat and characterization of the testis isoform (1991), Mol. Cell. Endocrinol., 80, 21-31.
[Sakai 1994] Sakai, N.; Tanaka, M.; Takahashi, M.; Fukada, S.; Mason, J.I.; Nagahama, Y. Ovarian 3beta-hydroxysteroid dehydrogenase/DELTA5-4-isomerase of rainbow trout: its cDNA cloning and properties of the enzyme expressed in a mammalian cell (1994), FEBS Lett., 350, 309-313.
[Perry 1991] Perry, J.E.; Ishii-Ohba, H.; Stalvey, J.R. Subcellular distribution of 3beta-hydroxysteroid dehydrogenase-isomerase in bovine and murine adrenocortical tissue: species differences in the localization of activity and immunoreactivity (1991), Steroids, 56, 329-336.
[Rogerson 1995] Rogerson, F.M.; LeHoux, J.G.; Mason, J.I. Expression and characterization of isoforms of 3beta-hydroxysteroid dehydrogenase/delta 5->4-isomerase in the hamster (1995), J. Steroid Biochem. Mol. Biol., 55, 481-487.
[Nash 1994] Nash, W.E.; Mercer, R.W.; Blanco, G.; Strickler, R.C.; Mason, J.I.; Thomas, J.L. Over-expression of human type I (placental) 3beta-hydroxy-5-ene-steroid dehydrogenase/isomerase in insect cells infected with recombinant baculovirus (1994), J. Steroid Biochem. Mol. Biol., 50, 235-240.
[Finsterbusch 1999] Finsterbusch, A.; Lindemann, P.; Grimm, R.; Eckerskorn, C.; Luckner, M. DELTA5-3beta-Hydroxysteroid dehydrogenase from Digitalis lanata Ehrh. - a multifunctional enzyme in steroid metabolism? (1999), Planta, 209, 478-486.
[Thomas 2002a] Thomas, J.L.; Mason, J.I.; Brandt, S.; Norris, W. Differences in substrate and inhibitor kinetics of human type 1 and type 2 3beta-hydroxysteroid dehydrogenase are explained by the type 1 mutant, H156Y (2002), Endocr. Res., 28, 471-475.
[Thomas 2002b] Thomas, J.L.; Mason, J.I.; Brandt, S.; Spencer, B.R., Jr.; Norris, W. Structure/function relationships responsible for the kinetic differences between human type 1 and type 2 3beta-hydroxysteroid dehydrogenase and for the catalysis of the type 1 activity (2002), J. Biol. Chem., 277, 42795-42801.
[Thomas 2004a] Thomas, J.L.; Duax, W.L.; Addlagatta, A.; Scaccia, L.A.; Frizzell, K.A.; Carloni, S.B. Serine 124 completes the Tyr, Lys and Ser triad responsible for the catalysis of human type 1 3beta-hydroxysteroid dehydrogenase (2004), J. Mol. Endocrinol., 33, 253-261.
[Coirini 2003a] Coirini, H.; Gouezou, M.; Delespierre, B.; Liere, P.; Pianos, A.; Eychenne, B.; Schumacher, M.; Guennoun, R. Characterization and regulation of the 3beta-hydroxysteroid dehydrogenase isomerase enzyme in the rat sciatic nerve (2003), J. Neurochem., 84, 119-126.
[Coirini 2003b] Coirini, H.; Gouezou, M.; Delespierre, B.; Schumacher, M.; Guennoun, R. 3 beta-hydroxysteroid dehydrogenase isomerase (3beta-HSD) activity in the rat sciatic nerve: kinetic analysis and regulation by steroids (2003), J. Steroid Biochem. Mol. Biol., 85, 89-94.
[McVey 2003] McVey, M.J.; Cooke, G.M. Inhibition of rat testis microsomal 3b-hydroxysteroid dehydrogenase activity by tributyltin (2003), J. Steroid Biochem. Mol. Biol., 86, 99-105.
[Ohno 2004] Ohno, S.; Matsumoto, N.; Watanabe, M.; Nakajin, S. Flavonoid inhibition of overexpressed human 3beta-hydroxysteroid dehydrogenase type II (2004), J. Steroid Biochem. Mol. Biol., 88, 175-182.
[Thomas 2004b] Thomas, J.L.; Duax, W.L.; Addlagatta, A.; Kacsoh, B.; Brandt, S.E.; Norris, W.B. Structure/function aspects of human 3beta-hydroxysteroid dehydrogenase (2004), Mol. Cell. Endocrinol., 215, 73-82.
[Qujeq 2002] Qujeq, D. Development of a quantitative assay method for 3 beta-hydroxy-DELTA 5-steroid dehydrogenase in the rat testis (2002), Steroids, 67, 1071-1077.
[Thomas 2005] Thomas, J.L.; Boswell, E.L.; Scaccia, L.A.; Pletnev, V.; Umland, T.C. Identification of key amino acids responsible for the substantially higher affinities of human type 1 3beta-hydroxysteroid dehydrogenase/isomerase (3b-HSD1) for substrates, coenzymes, and inhibitors relative to human 3b-HSD2 (2005), J. Biol. Chem., 280, 21321-21328.
[Sun 2006] Sun, W.; Huang, Y.; Zhao, Z.; Gui, J.; Zhang, Q. Characterization of the Rana grylio virus 3beta-hydroxysteroid dehydrogenase and its novel role in suppressing virus-induced cytopathic effect (2006), Biochem. Biophys. Res. Commun., 351, 44-50.
[Nakamura 2005] Nakamura, Y.; Suzuki, T.; Inoue, T.; Tazawa, C.; Moriya, T.; Saito, H.; Ishibashi, T.; Takahashi, S.; Yamada, S.; Sasano, H. 3beta-hydroxysteroid dehydrogenase in human aorta (2005), Endocr. J., 52, 111-115.
[Martin 2005] Martin, L.J.; Tremblay, J.J. The human 3beta-hydroxysteroid dehydrogenase/DELTA5-DELTA4 isomerase type 2 promoter is a novel target for the immediate early orphan nuclear receptor Nur77 in steroidogenic cells (2005), Endocrinology, 146, 861-869.
[Nicolau-Solano 2006] Nicolau-Solano, S.I.; McGivan, J.D.; Whittington, F.M.; Nieuwhof, G.J.; Wood, J.D.; Doran, O. Relationship between the expression of hepatic but not testicular 3beta-hydroxysteroid dehydrogenase with androstenone deposition in pig adipose tissue (2006), J. Anim. Sci., 84, 2809-2817.
[Kowalewski 2006] Kowalewski, M.P.; Mason, J.I.; Howie, A.F.; Morley, S.D.; Schuler, G.; Hoffmann, B. Characterization of the canine 3beta-hydroxysteroid dehydrogenase and its expression in the corpus luteum during diestrus (2006), J. Steroid Biochem. Mol. Biol., 101, 254-262.
[Pletnev 2006] Pletnev, V.Z.; Thomas, J.L.; Rhaney, F.L.; Holt, L.S.; Scaccia, L.A.; Umland, T.C.; Duax, W.L. Rational proteomics V: structure-based mutagenesis has revealed key residues responsible for substrate recognition and catalysis by the dehydrogenase and isomerase activities in human 3beta-hydroxysteroid dehydrogenase/isomerase type 1 (2006), J. Steroid Biochem. Mol. Biol., 101, 50-60.
[Lacey 2005] Lacey, M.; Bohday, J.; Fonseka, S.M.; Ullah, A.I.; Whitehead, S.A. Dose-response effects of phytoestrogens on the activity and expression of 3beta-hydroxysteroid dehydrogenase and aromatase in human granulosa-luteal cells (2005), J. Steroid Biochem. Mol. Biol., 96, 279-286.
[Durocher 2005] Durocher, F.; Sanchez, R.; Ricketts, M.L.; Labrie, Y.; Laudet, V.; Simard, J. Characterization of the guinea pig 3beta-hydroxysteroid dehydrogenase/DELTA5-DELTA4-isomerase expressed in the adrenal gland and gonads (2005), J. Steroid Biochem. Mol. Biol., 97, 289-298.
[Matsunaga 2008] Matsunaga, T.; Endo, S.; Maeda, S.; Ishikura, S.; Tajima, K.; Tanaka, N.; Nakamura, K.T.; Imamura, Y.; Hara, A. Characterization of human DHRS4: An inducible short-chain dehydrogenase/reductase enzyme with 3beta-hydroxysteroid dehydrogenase activity (2008), Arch. Biochem. Biophys., 477, 339-347.
[Yang 2007] Yang, X.; Dubnau, E.; Smith, I.; Sampson, N.S. Rv1106c from Mycobacterium tuberculosis is a 3beta-hydroxysteroid dehydrogenase (2007), Biochemistry, 46, 9058-9067.
[Thomas 2007] Thomas, J.L.; Huether, R.; Mack, V.L.; Scaccia, L.A.; Stoner, R.C.; Duax, W.L. Structure/function of human type 1 3beta-hydroxysteroid dehydrogenase: An intrasubunit disulfide bond in the Rossmann-fold domain and a Cys residue in the active site are critical for substrate and coenzyme utilization (2007), J. Steroid Biochem. Mol. Biol., 107, 80-87.
[Herl 2007] Herl, V.; Frankenstein, J.; Meitinger, N.; Mueller-Uri, F.; Kreis, W. Delta5-3beta-hydroxysteroid dehydrogenase (3betaHSD) from Digitalis lanata. Heterologous expression and characterisation of the recombinant enzyme (2007), Planta Med., 73, 704-710.
[Thomas 2008] Thomas, J.L.; Mack, V.L.; Glow, J.A.; Moshkelani, D.; Terrell, J.R.; Bucholtz, K.M. Structure/function of the inhibition of human 3beta-hydroxysteroid dehydrogenase type 1 and type 2 by trilostane (2008), J. Steroid Biochem. Mol. Biol., 111, 66-73.
[Thomas 2009] Thomas, J.L.; Bucholtz, K.M.; Sun, J.; Mack, V.L.; Kacsoh, B. Structural basis for the selective inhibition of human 3beta-hydroxysteroid dehydrogenase 1 in human breast tumor MCF-7 cells (2009), Mol. Cell. Endocrinol., 301, 174-182.
[Fernandez Presas 2008] Fernandez Presas, A.M.; Valdez, R.A.; Willms, K.; Romano, M.C. The key steroidogenic enzyme 3beta-hydroxysteroid dehydrogenase in Taenia solium and Taenia crassiceps (WFU) (2008), Parasitol. Res., 103, 847-852.
[Ernst 2010] Ernst, M.; de Padua, R.M.; Herl, V.; Mueller-Uri, F.; Kreis, W. Expression of 3beta-HSD and P5betaR, genes respectively coding for Delta5-3beta-hydroxysteroid dehydrogenase and progesterone 5beta-reductase, in leaves and cell cultures of Digitalis lanata EHRH (2010), Planta Med., 76, 923-927.
[Rajapaksha 2011] Rajapaksha, M.; Thomas, J.L.; Streeter, M.; Prasad, M.; Whittal, R.M.; Bell, J.D.; Bose, H.S. Lipid-mediated unfolding of 3beta-hydroxysteroid dehydrogenase 2 is essential for steroidogenic activity (2011), Biochemistry, 50, 11015-11024.
[Thomas 2011a] Thomas, S.T.; Yang, X.; Sampson, N.S. Inhibition of the M. tuberculosis 3beta-hydroxysteroid dehydrogenase by azasteroids (2011), Bioorg. Med. Chem. Lett., 21, 2216-2219.
[Prasad 2012] Prasad, M.; Thomas, J.L.; Whittal, R.M.; Bose, H.S. Mitochondrial 3beta-hydroxysteroid dehydrogenase enzyme activity requires reversible pH-dependent conformational change at the intermembrane space (2012), J. Biol. Chem., 287, 9534-9546.
[Thomas 2010] Thomas, J.L.; Mack, V.L.; Sun, J.; Terrell, J.R.; Bucholtz, K.M. The functions of key residues in the inhibitor, substrate and cofactor sites of human 3beta-hydroxysteroid dehydrogenase type 1 are validated by mutagenesis (2010), J. Steroid Biochem. Mol. Biol., 120, 192-199.
[Thomas 2011b] Thomas, J.; Bucholtz, K.; Kacsoh, B. Selective inhibition of human 3beta-hydroxysteroid dehydrogenase type 1 as a potential treatment for breast cancer (2011), J. Steroid Biochem. Mol. Biol., 125, 57-65.
[Mishra 2017] Mishra, S.; Chaube, R. Distribution and localization of 3beta-hydroxysteroid dehydrogenase (3beta-HSD) in the brain and its regions of the catfish Heteropneustes fossilis (2017), Gen. Comp. Endocrinol., 241, 80-88.
[Thomas 2015] Thomas, J.L.; Bose, H.S. Regulation of human 3-beta-hydroxysteroid dehydrogenase type-2 (3betaHSD2) by molecular chaperones and the mitochondrial environment affects steroidogenesis (2015), J. Steroid Biochem. Mol. Biol., 151, 74-84.
[Konosu-Fukaya 2015] Konosu-Fukaya, S.; Nakamura, Y.; Satoh, F.; Felizola, S.J.; Maekawa, T.; Ono, Y.; Morimoto, R.; Ise, K.; Takeda, K.; Katsu, K.; Fujishima, F.; Kasajima, A.; Watanabe, M.; Arai, Y.; Gomez-Sanchez, E.P.; Gomez-Sanchez, C.E.; Doi, M.; Okamura, H.; Sasano, H. 3beta-Hydroxysteroid dehydrogenase isoforms in human aldosterone-producing adenoma (2015), Mol. Cell. Endocrinol., 408, 205-212.
[Chen 2015] Chen, G.; Bai, Y.; Ren, L.; Zhu, D.; Li, Y.; Fang, M.; Al-Kateb, H.; Doran, O. Metabolism of androstenone, 17beta-estradiol and dihydrotestosterone in primary cultured pig hepatocytes and the role of 3beta-hydroxysteroid dehydrogenase in this process (2015), PLoS ONE, 10, e113194.
[Louw-du Toit 2016] Louw-du Toit, R.; Perkins, M.S.; Snoep, J.L.; Storbeck, K.H.; Africander, D. Fourth-generation progestins inhibit 3beta-hydroxysteroid dehydrogenase type 2 and modulate the biosynthesis of endogenous steroids (2016), PLoS ONE, 11, e0164170.
[Ando 2016] Ando, T.; Nishiyama, T.; Takizawa, I.; Ishizaki, F.; Miyashiro, Y.; Takeda, K.; Hara, N.; Tomita, Y. Dihydrotestosterone synthesis pathways from inactive androgen 5alpha-androstane-3beta,17beta-diol in prostate cancer cells: Inhibition of intratumoural 3beta-hydroxysteroid dehydrogenase activities by abiraterone (2016), Sci. Rep., 6, 32198.
[Zhang 2019] Zhang, S.; Mo, J.; Wang, Y.; Ni, C.; Li, X.; Zhu, Q.; Ge, R.S. Endocrine disruptors of inhibiting testicular 3beta-hydroxysteroid dehydrogenase (2019), Chem. Biol. Interact., 303, 90-97 .
[Xu 2018] Xu, D.; Wu, M.; Li, X.; Xia, M.; Liu, D.; Dai, Y.; Yu, Q.; Wu, B.; Wang, D. Cloning, prokaryotic expression and function of the Bufo bufo gargarizans 3beta-hydroxysteroid dehydrogenase (3betaHSD) gene (2018), Int. J. Biol. Macromol., 120, 673-682 .
[Pham 2017] Pham, J.H.; Will, C.M.; Mack, V.L.; Halbert, M.; Conner, E.A.; Bucholtz, K.M.; Thomas, J.L. Structure-function relationships for the selective inhibition of human 3beta-hydroxysteroid dehydrogenase type 1 by a novel androgen analog (2017), J. Steroid Biochem. Mol. Biol., 174, 257-264 .
[Lee 2019] Lee, H.J.; Nakayasu, M.; Akiyama, R.; Kobayashi, M.; Miyachi, H.; Sugimoto, Y.; Umemoto, N.; Saito, K.; Muranaka, T.; Mizutani, M. Identification of a 3beta-hydroxysteroid dehydrogenase/ 3-ketosteroid reductase involved in alpha-tomatine biosynthesis in tomato (2019), Plant Cell Physiol., 60, 1304-1315 .
[Zhu 2019] Zhu, Q.; Pan, P.; Chen, X.; Wang, Y.; Zhang, S.; Mo, J.; Li, X.; Ge, R.S. Human placental 3beta-hydroxysteroid dehydrogenase/steroid ?5,4-isomerase 1 Identity, regulation and environmental inhibitors (2019), Toxicology, 425, 152253 .